Organism: Homo sapiens
Source: PhosphoSitePlus regulatory sites

Modified sites with a known effect (3):
- S485 phosphorylation: PQAQLAGsDSDLDSD | function: protein degradation; molecular association, regulation; ubiquitination; intracellular localization | process: signaling pathway regulation | protein binding: FBXO9 (induced) | note: mediates mTORC1 signaling | PMID 23263282
- S487 phosphorylation: AQLAGSDsDLDSDDE | function: molecular association, regulation; enzymatic activity, induced | protein binding: DNAPK (induced); ATM (induced); PIH1D1 (induced) | note: increase stablization of DNA-PKs, ATM and PIKKs; this interaction (as a part of R2TP/prefoldin-like complex) is important for mTor and Smg1 stability | PMID 20864032; 24657168
- S491 phosphorylation: GSDSDLDsDDEFVPY | function: molecular association, regulation; intracellular localization; enzymatic activity, induced | protein binding: DNAPK (induced); ATM (induced); PIH1D1 (induced) | note: increase stablization of DNA-PKs, ATM and PIKKs; this interaction (as a part of R2TP/prefoldin-like complex) is important for mTor and Smg1 stability; Phosphopeptide binding activity of PIH1D1 is important for the function of R2TP complex. | PMID 20864032; 24656813; 24657168

Protein: TELO2 (telomere maintenance 2)
Protein type: Adaptor/scaffold
UniProt: Q9Y4R8
